DNA-(2-amino-3-methylimidazo(4,5-f)quinoline) adduct
Homo sapiens, Comparative Toxicogenomics Database, MeSH C096278

Interactions in context:
- NAT2 protein affects the abundance of DNA-(2-amino-3-methylimidazo(4,5-f)quinoline) adduct (PMID 11470991)
